Possible Homo sapiens genes, matched automatically to the figure's text: NGF, GAB1, PENK

Caption: Neurotrophin signaling pathway is among the pathways downregulated in clinical T1 and upregulated in clinical T2. Red stars imply genes that are downregulated in clinical T1 and upregulated in T2.
Paper: Gene Expression Profile Analysis of T1 and T2 Breast Cancer Reveals Different Activation Pathways. Margit L. H. Riis, et al. ISRN Oncol. 2013;2013:924971. PMC3603375, Figure 4
Pathway figure: Neurotrophin signaling pathway is among the pathways downregulated in clinical T1 and upregulated in clinical T2
